Organism: Pseudomonas aeruginosa PAO1
Location: Unknown
General function: cell adhesion

Gene Ontology:
Component: pilus
Process: cell adhesion

Protein: hypothetical protein (PA0497)